Organisms with evidence: Scutellaria baicalensis
Source: MetaCyc

Reaction steps:
1. wogonin 7-O-β-D-glucuronate + H2O => wogonin + D-glucopyranuronate (EC 3.2.1.167)
   enzyme: wogonin-β-D-glucuronidase [Scutellaria baicalensis], encoded by SGUS (Q9LRC8)
   follows step 2
2. UDP-α-D-glucuronate + wogonin => UDP + wogonin 7-O-β-D-glucuronate + H+ (EC 2.4.1.253)
   enzyme: wogonin 7-O-glucuronosyltransferase [Scutellaria baicalensis], encoded by UBGAT (B2BH32)
3. UDP-α-D-glucose + wogonin => wogonin 7-O-β-D-glucoside + UDP + H+ (EC 2.4.1.-)
   enzyme: wogonin 7-O-glucosyltransferase [Scutellaria baicalensis], encoded by ufgt (Q9SXF2)
   follows step 1

Genes (3): SGUS, UBGAT, ufgt

This is the pathway wogonin metabolism

Identifier: PWY-7213
Pathway class: Flavone Biosynthesis
Expected taxonomic range: Viridiplantae
